Reaction: NAD+ + L-Proline <-> NADH + H+ + (S)-1-Pyrroline-5-carboxylate (SABIO-RK)

Arabidopsis thaliana: pyrroline-5-carboxylate reductase (EC 1.5.1.2).
  - H+ + NADH + (S)-1-Pyrroline-5-carboxylate => L-Proline + NAD+; rate law Michaelis-Menten; recombinant; pH 7.4, 35 °C; concentration(NADH) 7e-05 to 0.00028 M, Km(NADH) 0.00023 ± 1e-05 M
Arabidopsis thaliana: pyrroline-5-carboxylate reductase (EC 1.5.1.2), PROC1 (P54904). Source: Plant P5C reductase as a new target for aminomethylenebisphosphonates (PMID 17474756).
  - H+ + NADH + (S)-1-Pyrroline-5-carboxylate => L-Proline + NAD+; rate law Michaelis-Menten; recombinant; pH 7.4, 35 °C; Km((S)-1-Pyrroline-5-carboxylate) 0.00039 ± 2e-05 M, concentration((S)-1-Pyrroline-5-carboxylate) 0.0002 to 0.001 M
  - NADH + H+ + (S)-1-Pyrroline-5-carboxylate => NAD+ + L-Proline; inhibited by 3,5-Dichloropyridyl-aminomethylenebisphosphonic acid; rate law Uncompetitive inhibition; recombinant; pH 7.4, 35 °C; Ki(3,5-Dichloropyridyl-aminomethylenebisphosphonic acid) 1.03e-05 ± 1.5e-06 M, concentration((S)-1-Pyrroline-5-carboxylate) 0.0002 to 0.001 M, concentration(3,5-Dichloropyridyl-aminomethylenebisphosphonic acid) 1.25e-05 to 0.0001 M
  - H+ + (S)-1-Pyrroline-5-carboxylate + NADH => NAD+ + L-Proline; inhibited by 3,5-Dichloropyridyl-aminomethylenebisphosphonic acid; rate law Noncompetitive inhibition; recombinant; pH 7.4, 35 °C; Ki(3,5-Dichloropyridyl-aminomethylenebisphosphonic acid) 0.000199 ± 6e-06 M, concentration(NADH) 7e-05 to 0.00028 M, concentration(3,5-Dichloropyridyl-aminomethylenebisphosphonic acid) 2e-05 to 0.0002 M
Homo sapiens: pyrroline-5-carboxylate reductase (EC 1.5.1.2), PYCR2 (Q96C36). Source: Purified human erythrocyte pyrroline-5-carboxylate reductase. Preferential oxidation of NADPH (PMID 2722838).
  - H+ + (S)-1-Pyrroline-5-carboxylate + NADH => L-Proline + NAD+; tissue erythrocyte; rate law Michaelis-Menten; pH 6.8, 37 °C; Km((S)-1-Pyrroline-5-carboxylate) 0.00149 M, Vmax 0.475 mol s^-1 g^-1, concentration(NADH) 0.005 M, concentration((S)-1-Pyrroline-5-carboxylate) 0 to 0.001 M
  - NADH + H+ + (S)-1-Pyrroline-5-carboxylate => NAD+ + L-Proline; tissue erythrocyte; rate law Michaelis-Menten; pH 6.8, 37 °C; Km(NADH) 0.00064 M, concentration((S)-1-Pyrroline-5-carboxylate) 0.004 M, Vmax 0.475 mol s^-1 g^-1, concentration(NADH) 0 to 0.001 M
  - NADH + H+ + (S)-1-Pyrroline-5-carboxylate => L-Proline + NAD+; tissue erythrocyte; rate law Michaelis-Menten; pH 6.8, 37 °C; concentration(NADH) 0 to 0.001 M, concentration((S)-1-Pyrroline-5-carboxylate) 0.00455 M, Km(NADH) 0.00086 M
  - NADH + (S)-1-Pyrroline-5-carboxylate + H+ => NAD+ + L-Proline; tissue erythrocyte; inhibited by NADP+; rate law Michaelis-Menten; pH 6.8, 37 °C; concentration((S)-1-Pyrroline-5-carboxylate) 0.00455 M, concentration(NADP+) 0.00114 M, Km(NADH) 0.0181 M
Pisum sativum: pyrroline-5-carboxylate reductase (EC 1.5.1.2), PROC (Q04708). Source: Pyrroline-5-Carboxylate Reductase Is in Pea (Pisum sativum L.) Leaf Chloroplasts (PMID 16667072).
  - NADH + (S)-1-Pyrroline-5-carboxylate + H+ => NAD+ + L-Proline; tissue leaf; rate law Michaelis-Menten; pH 7.5; concentration(NADH) 0 to 0.0002 M, Vmax 2.5e-06 mol s^-1 g^-1, concentration((S)-1-Pyrroline-5-carboxylate) 0.002 M, Km(NADH) 0.00019 M
  - NADH + (S)-1-Pyrroline-5-carboxylate + H+ => L-Proline + NAD+; tissue shoot; rate law Michaelis-Menten; pH 7.5; concentration(NADH) 0 to 0.0002 M, Vmax 5.333e-05 mol s^-1 g^-1, concentration((S)-1-Pyrroline-5-carboxylate) 0.002 M, Km(NADH) 0.00043 M
Pseudomonas aeruginosa: pyrroline-5-carboxylate reductase (EC 1.5.1.2).
  - (S)-1-Pyrroline-5-carboxylate + NADH + H+ => L-Proline + NAD+; pH 6.5, 22 °C; Km(NADH) 5e-05 M, concentration(NADH) 0 to 0.0002 M, Km((S)-1-Pyrroline-5-carboxylate) 9e-05 M, concentration(unknown compound) 0.02 to 0.05 mg/ml, concentration((S)-1-Pyrroline-5-carboxylate) 0 to 0.0005 M
Rattus norvegicus: pyrroline-5-carboxylate reductase (EC 1.5.1.2).
  - H+ + NADH + (S)-1-Pyrroline-5-carboxylate => L-Proline + NAD+; rate law Michaelis-Menten; pH 6.8, 25 °C; concentration(NADH) 3e-05 to 0.005 M, Km(NADH) 0.0018 ± 0.00021 M, Vmax 1.965e-07 ± 2e-08 mol s^-1 g^-1
  - NADH + H+ + (S)-1-Pyrroline-5-carboxylate => NAD+ + L-Proline; rate law Michaelis-Menten; pH 6.8, 25 °C; Km((S)-1-Pyrroline-5-carboxylate) 0.00014 ± 3e-05 M, Vmax 1.965e-07 ± 2e-08 mol s^-1 g^-1
Rattus norvegicus: pyrroline-5-carboxylate reductase (EC 1.5.1.2), Pycr2 (Q6AY23), Pycr3 (Q5PQJ6). Source: Enzymes metabolizing delta1-pyrroline-5-carboxylate in rat tissues (PMID 901423).
  - (S)-1-Pyrroline-5-carboxylate + NADH + H+ => NAD+ + L-Proline; tissue liver; pH 6.8, 37 °C; concentration((S)-1-Pyrroline-5-carboxylate) 0.004 M, Km((S)-1-Pyrroline-5-carboxylate) 0.00062 M, Km(NADH) 0.00058 M, concentration(NADH) 0.002 M